artemisinin and arteannuin B biosynthesis

Organisms with evidence: Artemisia annua
Source: PlantCyc 17.0

Identifier: PWY-5195
Pathway class: Sesquiterpene Lactone Biosynthesis
Linked pathways: (2E,6E)-farnesyl pyrophosphate -> trans, trans-farnesyl pyrophosphate biosynthesis
Expected taxonomic range: Ranunculaceae
References: PMID 2255584, 12709893, 10371589, 9037139, 16122816, 16075280, 10626375, 11185551, 11289612, 11032404, 15797234, 15678372, 16458889, 10096851, 10479327

Summary:
General background: Artemisinin, a sesquiterpene lactone with an endoperoxide bridge belongs to one of the most potent antimalarial drugs [PMID 2255584] [PMID 12709893]. Every year, malaria affects 300-500 million people worldwide accounting for about 2 million fatal infections caused by the protozoa Plasmodium falciparum that is carried by mosquitoes of the genus Anopheles [PMID 10371589]. Sweet wormwood (Artemisia annua) is the only plant that contains artemisinin in an amount (0.01-0.8% dry weight) that allows commercially exploitation. Artemsinin and derivatives are particularly effective in treatments of multidrug-resistant malaria replacing other drugs of natural sources that have become ineffective [PMID 9037139]. In addition, artemisinin also shows antiviral activity and has been successfully tested as a treatment against hepatitis B virus (HBV) [PMID 16122816]. Dihydroartemisinin has recently been reported to possess angiogenic activity. The advantage of artemisinin and derivatives lies in their proven low toxicity which makes the compounds useful for the chemotherapeutic treatment of human diseases such as chronic myeloid leukemia (CML) [PMID 16075280]. However, on a global scale the yield of artemsisinin extracted from Artemisia cannot accommodate the demand for the relevant people in the third world. Research had been focused on improving the production of the drug in Artemisia annua cell lines or breeding of high artemisinin yielding plants. However, this approach has not been successful and the scientific effort has now shifted towards the elucidation of the pathway to find and genetically engineer the enzymes responsible for the rate-limiting steps in this pathway[PMID 12709893]. About the pathway: The growing demand for artemisinin and derivatives and the failure to achieve a better yield through more conservative approaches has led to an intensified research to understand the biosynthetic pathway and the characterization of the involved enzymes. The sesquiterpene lactone artemisinin derives from farnesyl diphosphate (FDP), a ubiquitous precursor for the formation of olefinic sesquiterpene skeletons. The biosynthesis of sesquiterpenes starts with the cyclization of FDP catalyzed by sequiterpene synthases, which can lead to a remarkable diversity of more than 300 types of cyclic sesquiterpenes. The first committed step in the biosynthetic route towards artemisinin is the cyclization of FDP to form amorpha-4,11-diene. The enzyme catalyzing that reaction (amorpha-4,11-diene synthase) has been isolated, cloned and biochemical characterized from Artemisia annua [PMID 10626375] [PMID 11185551] [PMID 11289612] [PMID 11032404] [PMID 15797234]. The other steps of the pathway are less well characterized. However, the metabolic sequence leading from amorpha-4,11-diene to artemisinin has been identified based upon the analysis of intermediates and corresponding enzyme activities [PMID 15678372]. The formation of artemisinic alcohol from amorpha-4,11-diene is catalyzed by a multifunctional Cytochrome P450 dependent monooxygenase [PMID 16458889] which can further oxidize artemisinic alcohol to artemisinic aldehyde. The involvement of dihydroartemisinic aldhyde and dihydroartemisinate in the pathway has been demonstrated and the first step, i.e. the formation of dihydroartemisinic aldhyde from artemisinic aldehyde has been attributed to the catalytic activity of a dehydrogenase [PMID 15678372]. The final steps forming artemisinin from dihydroartemisinate are non-enzymatical, most probably photochemical conversions [PMID 10096851] [PMID 10479327].

Reaction steps:
1. (2E,6E)-farnesyl pyrophosphate => (+)-amorpha-4,11-diene + pyrophosphate (EC 4.2.3.24; RXN-8046)
   enzyme: amorpha-4,11-diene synthase [Artemisia annua], encoded by AF138959; activated by Mn2+, Mg2+
   enzyme: amorpha-4,11-diene synthase [Artemisia annua], encoded by kcs12; activated by Mg2+
2. (+)-amorpha-4,11-diene + dioxygen + a reduced [NADPH-hemoprotein reductase] => artemisinic alcohol + an oxidized [NADPH-hemoprotein reductase] + H2O (EC 1.14.13.-; RXN-8050)
   enzyme: amorpha-4,11-diene monooxygenase [Artemisia annua], encoded by CYP71AV1
3. artemisinic alcohol + dioxygen + a reduced [NADPH-hemoprotein reductase] => artemisinic aldehyde + H2O + an oxidized [NADPH-hemoprotein reductase] (EC 1.14.13.-; RXN-8051)
   enzyme: amorpha-4,11-diene monooxygenase [Artemisia annua], encoded by CYP71AV1
4. artemisinic aldehyde + NADPH + H+ => (11R)-dihydroartemisinic aldehyde + NADP+ (EC 1.3.1.92; RXN-8053)
   enzyme: artemisinic aldehyde dehydrogenase [Artemisia annua], gene not recorded
5. (11R)-dihydroartemisinic aldehyde + a reduced [NADPH-hemoprotein reductase] + dioxygen => dihydroartemisinate + an oxidized [NADPH-hemoprotein reductase] + H2O + H+ (EC 1.2.1.-; RXN-8055)
   enzyme: artemisinic aldehyde dehydrogenase [Artemisia annua], gene not recorded
6. dihydroartemisinate + dioxygen => dihydroartemisinic acid hydroperoxide (RXN-8056; spontaneous)
7. dihydroartemisinic acid hydroperoxide + dioxygen + H+ => artemisinin + H2O (RXN-8058; spontaneous)
8. artemisinic aldehyde + a reduced [NADPH-hemoprotein reductase] + dioxygen => artemisinate + an oxidized [NADPH-hemoprotein reductase] + H2O + H+ (RXN-12314)
   no enzyme is linked to this step in the database
   follows step 3
9. artemisinate + dioxygen + H+ => (-)-arteannuin B + H2O (RXN-20257; spontaneous)

Genes (3): AF138959, kcs12, CYP71AV1
